The Pertussis Toxin (PTX) Family (TC 1.C.72)

Transporter Classification Database family. Class 1: Channels/Pores; subclass 1.C: Pore-Forming Toxins (Proteins and Peptides). 5 transport systems.

1.C.72.1.1  Pertussis toxinBacteriaPertussis toxin of Bordetella pertussis A (S1) + B (S2-S5) Subunit S1 (P04977) Subunit S2 (P04978) Subunit S3 (P04979) Subunit S4 (P0A3R5) Subunit S5 (P04981)
  Substrates: toxin
  Proteins: ptxA (P04977) - Pertussis toxin subunit 1 - Bordetella pertussis (strain Tohama I / ATCC BAA-589 / NCTC 13251) - 1 TMS - Secreted; ptxB (P04978) - Pertussis toxin subunit 2 - Bordetella pertussis (strain Tohama I / ATCC BAA-589 / NCTC 13251) - Secreted; ptxC (P04979) - Pertussis toxin subunit 3 - Bordetella pertussis (strain Tohama I / ATCC BAA-589 / NCTC 13251) - 1 TMS - Secreted; ptxE (P04981) - Pertussis toxin subunit 5 - Bordetella pertussis (strain Tohama I / ATCC BAA-589 / NCTC 13251) - 1 TMS - Secreted; ptxD (P0A3R5) - Pertussis toxin subunit 4 - Bordetella pertussis (strain Tohama I / ATCC BAA-589 / NCTC 13251)
  Structures: 1BCP, 1PRT, 1PTO, 6RO0
  PMIDs: 2873570, 3704651, 2554254, 9453625, 10418915, 15061492, 12910271, 2455296, 2737291, 2551899, 1997420, 8527486, 7592424, 10678938, 11854200, 11953363, 14679223, 8075982, 8637000
  Pfam: PF02917, PF03440, PF02918, PF09275, PF09276

1.C.72.2.1  The ADP-ribosyltransferase toxin, ArtAB (Saitoh et al., 2005) (ArtA but not ArtB is demonsratively homologous to subunits in pertussis toxin)BacteriaArtAB of Salmonella enterica serovar Typhimurium ArtA (Q404H4) ArbB (Q404H3)
  Substrates: toxin
  Proteins: Q404H3 - ArtB protein - Salmonella typhimurium DT104 - 1 TMS; Q404H4 - ArtA protein - Salmonella typhimurium DT104 - 1 TMS
  Structures: 5WHU, 5WHV
  Pfam: PF02917

1.C.72.3.1  The Subtilase cytotoxin, SubAB. Pentameric SubB, but not SubA, is homologous to ArtB of Salmonella enterica. SubA (AB5 subtilase) cytotoxin inactivates the endoplasmic reticulum chaperone, BiP (Paton et al., 2006; Beddoe et al., 2010).
  Example: Subtilase cytotoxin AB (SubAB) of E. coli Subtilase A (Q3ZTX7) Subtilase B (Q3ZTX8) [Bacteria]
  Substrates: toxin
  Proteins: Q3ZTX7 - Subtilase cytotoxin, subunit A - Escherichia coli; Q3ZTX8 - Subtilase cytotoxin, subunit B - Escherichia coli - 1 TMS - Membrane / Multi-pass membrane protein
  Structures: 3DWA, 3DWP, 3DWQ, 4BWG
  PMIDs: 14573650
  Pfam: PF00082

1.C.72.4.1  Heat labile enterotoxin AB, EltAB, ItpAB, ToxAB, LT-AB, cholera toxin (258 aas and 124 aas, respectively). The biological activity of the toxin is produced by the A chain, which activates intracellular adenyl cyclase. The A2 domain of LTA has cell penitration function (Liu et al. 2016). LT holotoxin can enter intestinal epithelial cells and cause diarrhea. The A2 domain might be useful as a transport vehicle for other proteins (Liu et al. 2016). A biotinylated cholera toxin becomes a fusogenic lectin upon cross-linking with streptavidin. This reengineered protein brings about hemifusion and fusion of vesicles as demonstrated by mixing of fluorescently labeled lipids between vesicles as well as content mixing of liposomes filled with fluorescently labeled dextran (Wehrum et al. 2022).
  Example: EltAB of E. coli 078:H11
  Substrates: toxin
  Proteins: eltA (P43530) - Heat-labile enterotoxin A chain - Escherichia coli O78:H11 (strain H10407 / ETEC); eltB (D0Z6T1) - Heat-labile enterotoxin B chain - Escherichia coli O78:H11 (strain H10407 / ETEC) - 1 TMS

1.C.72.4.2  Heat labile enterotoxin IIB, A (α)-chain of 685 aas/B chain of
  Example: Enterotoxin of Leptospira borgpetersenii
  Substrates: toxin
  Protein: M6BTE9 - Heat-labile enterotoxin IIB, A chain family protein - Leptospira borgpetersenii serovar Hardjo-bovis str. Sponselee - 1 TMS